# Trim31 (tripartite motif-containing 31)

Organism: Mus musculus
Source: UbiBrowser, known E3 ligase substrates

E3 family: RING

Substrates (2):
- Mavs (mitochondrial antiviral signaling protein): MAM-localized Rac1 limits MAVS' interaction with E3 ligase Trim31 and hence inhibits MAVS ubiquitination, aggregation, and activation; PMID 31149635
- Trim31 (tripartite motif-containing 31): PMID 22199232
